EC 7.3.2.7: arsenite-transporting ATPase (BRENDA) (part 2 of 2)
Reaction: ATP + H2O + arsenite[side 1] = ADP + phosphate + arsenite[side 2]

Expression:
- up-regulated (enzyme expression is induced by arsenate (but not phosphate) with maximum induction 4-6 h after addition of 0.35 mM arsenate); Rhizophagus irregularis [Maldonado-Mendoza 2018]

Localisation:
- membrane; Escherichia coli, Pseudomonas putida, Salinispora tropica [Bhattacharjee 2008, Chang 2008, Wu 2010]
- membrane (ArsA protein is an extrinsic membrane protein, ArsB protein is an integral membrane protein); Escherichia coli [Kaur 1992]
- vesicular fraction; Escherichia coli [Dey 1994]

Source tissue:
- melanoma cell; Homo sapiens [Hemmingsson 2009]
- mycelium; Salinispora tropica [Wu 2010]
- T-289 cell; Homo sapiens [Hemmingsson 2009]

Variants:
- T-289 clones with siRNA decreased ASNA1 expression exhibit 51% longer doubling times than wild-type T-289 cells. After exposure to cisplatin, ASNA1 downregulated cells display a significant increase in apoptosis. The cisplatin IC50 in ASNA1 underexpressing cells is 41.7% of the IC50 for wild-type cells, and the arsenite IC50 is 59.9% of wild-type IC50. Phenotypes, overview; Homo sapiens [Hemmingsson 2009]
- asna-1-mutant nematodes are more sensitive to As(III) and Sb(III) toxicity than are wild-type animals; Caenorhabditis elegans [Tseng 2007]
- construction of a chimeric mutant fusion enzyme NifH-ArsA consisting of subunits from ArsA and NifH a component of the nitrogenase enzyme complex, the mutant chimeric NifH-ArsA2 can substitute for the ArsA in arsenic reduction, overview; Escherichia coli [Lahiri 2008]
- construction of a truncated mutant by gene deletions disrupting strop634 and strop1447 in strain CNB-440, lack of Strop634 renders the single and double deletion strains highly sensitive to arsenate exposure, whereas in the absence of Strop1447, the cells unexpectedly display a normal resistance level, complementation of ACR2 deficient yeast strains by expression of Strop634, overview; Salinispora tropica [Wu 2010]
- heterologous expression of one of the Alkaliphilus metalliredigens ars operons (ars1) confers arsenite but not antimonite resistance to DELTAars Escherichia coli strain AW3110. Only the co-expressed AmArsA1 and AmArsA2 display arsenite or antimonite stimulate ATPase activity, phenotype, overview; Alkaliphilus metalliredigens [Fu 2010b]
- C108A (alteration of either Cys108 or Cys120 to alanine results in loss of metalloid binding to either pre-mixed or copurified AmArsAs, indicating that the Cys108 of AmArsA1 and Cys120 of AmArsA2 form part of the metalloid binding domain); Alkaliphilus metalliredigens [Fu 2010b]
- C113A/C422A (mutant ArsA has basal ATPase activity similar to that of the wild type but lacks metalloid-stimulated activity); Escherichia coli [Ruan 2006]
- C113A/C422A (site-directed mutagenesis, the mutant lacks As(III) activation activity compared to the wild-type enzyme); Escherichia coli [Ruan 2008]
- C120A (alteration of either Cys108 or Cys120 to alanine results in loss of metalloid binding to either pre-mixed or copurified AmArsAs, indicating that the Cys108 of AmArsA1 and Cys120 of AmArsA2 form part of the metalloid binding domain); Alkaliphilus metalliredigens [Fu 2010b]
- C172A (site-directed mutagenesis, an ArsA mutant, the mutant shows reduced affinity for Sb(III) compared to the wild-type enzyme); Escherichia coli [Ruan 2008]
- C172A/H453A (site-directed mutagenesis, the ArsA double mutant exhibits significantly decreased affinity for Sb(III)); Escherichia coli [Ruan 2008]
- D137V (inactive); Escherichia coli [Pillai 2014]
- D142A (site-directed mutagenesis, the mutant is activated by arsenite and antimonite in a similar amount as the wild-type enzyme); Escherichia coli [Bhattacharjee 2008]
- D142E (site-directed mutagenesis, the mutant is stronger activated by arsenite and antimonite compared to the wild-type enzyme); Escherichia coli [Bhattacharjee 2008]
- D142N (site-directed mutagenesis, the mutant is activated by arsenite and antimonite in a similar amount as the wild-type enzyme); Escherichia coli [Bhattacharjee 2008]
- D303G (highly sensitive towards arsenite); Escherichia coli [Jia 2001]
- D311G (no effect of resistance towards arsenite); Escherichia coli [Jia 2001]
- D320G (no effect of resistance towards arsenite); Escherichia coli [Jia 2001]
- D447A (site-directed mutagenesis, the mutant is less activated by arsenite and antimonite compared to the wild-type enzyme); Escherichia coli [Bhattacharjee 2008]
- D447E (site-directed mutagenesis, the mutant is less activated by arsenite and antimonite compared to the wild-type enzyme); Escherichia coli [Bhattacharjee 2008]
- D447N (site-directed mutagenesis, the near complete insolubility of D447N ArsA precludes its purification and biochemical characterization); Escherichia coli [Bhattacharjee 2008]
- D45A (mutant of ArsA, the catalytic subunit of the pump. Inactive enzyme. ATP and Sb(III) synergistically protect wild type ArsA catalytic subunit from trypsin digestion. Subsequent addition of Mg2+ increases trypsin digestion. Mutant D45N and D45A remain protected by ATP and Sb(III) but lose the Mg2+ effect); Escherichia coli [Zhou 1999b]
- D45E (approximately 5% of the wild type activity with about a 5fold decrease in affinity for Mg2+. ATP and Sb(III) synergistically protect wild type ArsA catalytic subunit from trypsin digestion. Subsequent addition of Mg2+ increases trypsin digestion, D45E exhibits an lower Mg2+ response); Escherichia coli [Zhou 1999b]
- D45N (mutant of Ars A, the catalytic subunit of the pump. Inactive enzyme. ATP and Sb(III) synergistically protect wild type ArsA catalytic subunit from trypsin digestion. Subsequent addition of Mg2+ increases trypsin digestion. Mutant D45N and D45A remain protected by ATP and Sb(III) but lose the Mg2+ effect); Escherichia coli [Zhou 1999b]
- DELTA1-277 (same arsenite resistance like wild-type when coexpressed with DELTA280-583 or DELTA324-583); Escherichia coli [Jia 2001]
- DELTA1-320 (no arsenite resistance in cells expressing that protein in combination with DELTA280-583 but resistance like wild-type expressing cells when expressed in combination with DELTA324-583); Escherichia coli [Jia 2001]
- DELTA280-583 (no arsenite resistance in cells expressing that protein in combination with DELTA1-320 but resistance like wild-type expressing cells when expressed in combination with DELTA1-277); Escherichia coli [Jia 2001]
- DELTA324-583 (same arsenite resistance like wild-type when coexpressed with DELTA1-320 or DELTA1-277); Escherichia coli [Jia 2001]
- F120I (inactive); Escherichia coli [Pillai 2014]
- G18D (mutation in ArsA protein, loss of resistance to the toxic oxyanions as well as inability to extrude arsenite); Escherichia coli [Kaur 1992]
- G18R (mutation in ArsA protein, loss of resistance to the toxic oxyanions as well as inability to extrude arsenite); Escherichia coli [Kaur 1992]
- G18S (loss of resistance towards arsenite and no nucleotide-binding in A1 NBD); Escherichia coli [Zhou 2002]
- G20S (mutation in ArsA protein, loss of resistance to the toxic oxyanions as well as inability to extrude arsenite); Escherichia coli [Kaur 1992]
- G284S (no resistance towards arsenite); Escherichia coli [Jia 2001]
- G337R (loss of resistance towards arsenite and no nucleotide-binding in A2 NBD); Escherichia coli [Zhou 2002]
- G337R (mutation in ArsA protein, complete loss of resistance to the toxic oxyanions); Escherichia coli [Kaur 1992]
- H138A cells with this protein were resistant to arsenite and antimonite like wild-type; Escherichia coli [Bhattacharjee 2001]
- H148A cells with this protein were resistant to arsenite and antimonite like wild-type, 3-fold lowering of the antimonite stimulated ATPase activity compared to wild-type enzyme; Escherichia coli [Bhattacharjee 2001]
- H148A/S420A (site-directed mutagenesis, the mutant exhibits a half-maximal stimulation similar to that of the wild-type enzyme); Escherichia coli [Ruan 2008]
- H219A cells with this protein were resistant to arsenite and antimonite like wild-type; Escherichia coli [Bhattacharjee 2001]
- H327A cells with this protein were resistant to arsenite and antimonite like wild-type; Escherichia coli [Bhattacharjee 2001]
- H359A cells with this protein were resistant to arsenite and antimonite like wild-type; Escherichia coli [Bhattacharjee 2001]
- H368A cells with this protein were resistant to arsenite and antimonite like wild-type, 3-fold lowering of the antimonite stimulated ATPase activity compared to wild-type enzyme; Escherichia coli [Bhattacharjee 2001]
- H388A cells with this protein were resistant to arsenite and antimonite like wild-type; Escherichia coli [Bhattacharjee 2001]
- H397A cells with this protein were resistant to arsenite and antimonite like wild-type; Escherichia coli [Bhattacharjee 2001]
- H453A cells with this protein were resistant to arsenite and antimonite like wild-type, 3-fold lowering of the antimonite stimulated ATPase activity compared to wild-type enzyme; Escherichia coli [Bhattacharjee 2001]
- H465A cells with this protein were resistant to arsenite and antimonite like wild-type; Escherichia coli [Bhattacharjee 2001]
- H477A cells with this protein were resistant to arsenite and antimonite like wild-type; Escherichia coli [Bhattacharjee 2001]
- H520A cells with this protein were resistant to arsenite and antimonite like wild-type; Escherichia coli [Bhattacharjee 2001]
- H558A cells with this protein were resistant to arsenite and antimonite like wild-type, 50% lowering of the antimonite stimulated ATPase activity compared to wild-type enzyme; Escherichia coli [Bhattacharjee 2001]
- K16Q (site-directed mutagenesis, the mutant ArsA shows 70% of wild-type ATPase activity); Escherichia coli [Fu 2010a]
- K335Q (site-directed mutagenesis, the mutant ArsA is inactive. K335Q acquires a closed conformation during metalloid-stimulated catalysis that is different from the open conformation of the wild-type); Escherichia coli [Fu 2010a]
- K340E (retains about 10% of wild-type ATPase activity, no antimonite-stimulated ATPase activity); Escherichia coli [Kaur 1992]
- M446W (no changes in resistance towards arsenite or in specific activity compared to wild-type); Escherichia coli [Zhou 2002]
- M446WG18S (binding of nucleotides like wild-type); Escherichia coli [Zhou 2002]
- Q56R (the mutant exhibits significant metalloid-stimulated ATPase activity in vitro); Escherichia coli [Pillai 2014]
- R290K (no effect of resistance towards arsenite); Escherichia coli [Jia 2001]
- R290S (decreased resistance towards arsenite); Escherichia coli [Jia 2001]
- T22I (mutation in ArsA protein, loss of resistance to the toxic oxyanions as well as inability to extrude arsenite); Escherichia coli [Kaur 1992]

Subunits:
- ArsA ATPase, the catalytic subunit of the pump, has two homologous halves, A1 and A2, and at the interface of these two halves are two nucleotide-binding domains and a metalloid-binding domain, Cys113 and Cys422 form a high-affinity metalloid binding site. There is only a single high-affinity metalloid binding site in ArsA, and second that Cys172 controls the affinity of this site for metalloid and hence the efficiency of metalloactivation of the ArsAB efflux pump; Escherichia coli [Ruan 2008]
- ArsA is composed of two homologous halves A1 and A2, each containing a nucleotide binding domain, and a single metalloid binding or activation domain is located at the interface of the two halves of the protein. The metalloid binding domain is connected to the two nucleotide binding domains through two DTAPTGH sequences, one in A1 and the other in A2. The DTAPTGH sequences are proposed to be involved in information communication between the metal and catalytic sites; Escherichia coli [Bhattacharjee 2008]
- ArsA is the catalytic subunit of the ArsAB arsenite (As(III)) translocating ATPase, ArsA exhibits ATpase activity; Escherichia coli [Liu 2012]
- ArsA structure analysis and comparison, PDB entry 1F48, overview; Escherichia coli [Fu 2010a]
- subunit ArsA exhibuts ATPase activity and subunit ArsB is a 12 alpha-helix transmembrane spanning pump extruding As(III) and Sb(III); Escherichia coli [Castillo 2010]
- the ArsA is a 63000 Da protein, Ars B is a 45500 Da protein, ArsC is a 16000 Da, protein. ArsB, with 12 membrane-spanning segments forms the channel part and ArsA, occuring in pairs peripherally to the membrane; Escherichia coli [Kaur 1992]
- the ArsA protein is a membrane associated ATPase, energizing the arsenite efflux pump by ATP hydrolysis, ArsA is attached to the ArsB inner-membrane protein. The ArsB protein can function alone as a chemiosmotic, membrane-potential driven arsenite-efflux transporter or together with ArsA as an ATP-driven primary membrane pump. ArsC reduces loss toxic arsenate to more toxic arsenite, the substrate for the ArsB transport protein; Escherichia coli [Zhou 1999a]
- the Strop634-Strop1447 protein interface is compatible permitting heterotetramer formation; Salinispora tropica [Wu 2010]
- x * 63000, ArsA, containing two ABC domains, structure model, overview; Escherichia coli [Lahiri 2008]
- x * 63000, recombinant ArsA, SDS-PAGE; Escherichia coli [Fu 2010a]
- heterodimer (the enzyme is composed of ATPase subunit ArsA and arsenic-efflux pump ArsB); Pseudomonas putida [Chang 2008]

Molecular weight:
- 63000 Da (x * 63000, ArsA, containing two ABC domains, structure model, overview); Escherichia coli [Lahiri 2008]
- 63000 Da (x * 63000, recombinant ArsA, SDS-PAGE); Escherichia coli [Fu 2010a]

pH optimum:
- 7.4 (assay at); Caenorhabditis elegans [Tseng 2007]
- 7.5-7.8; Alkaliphilus metalliredigens [Fu 2010b]

Temperature optimum:
- 37 °C (ATPase assay at); Escherichia coli [Yang 2010]
- 37 °C (assay at); Caenorhabditis elegans, Escherichia coli [Tseng 2007, Lin 2007b]

Temperature range:
- transfer of As(III) from ArsD to ArsA occurs in the presence of MgATP at 23°C but not at 4°C; Escherichia coli [Yang 2010]
- 25-37 °C; Caenorhabditis elegans [Tseng 2007]

Stability:
- ATP and Sb(III) synergistically protect wild type ArsA catalytic subunit from trypsin digestion. Subsequent addition of Mg2+ increases trypsin digestion. Mutant D45N and D45A remain protected by ATP and Sb(III) but lose the Mg2+ effect. D45E exhibits an intermediate Mg2+ response; Escherichia coli [Zhou 1999b]

Crystal structure:
- catalytic subunit of the ATP-dependent arsenite pump is encoded by the Escherichia coli plasmid R773; Escherichia coli [Zhou 1999a]
- hanging drop vapour diffusion method at 30°C, space group P21212 when AATP or AMP-PMP is bound, space group I222 in presence of ADP * A1F3; Escherichia coli [Zhou 2001]

Cloning:
- expressed in Escherichia coli BL21(DE3) cells; Escherichia coli [Pillai 2014]
- expression in Escherichia coli JM109 with a His-tag; Escherichia coli [Jia 2001, Zhou 2002]
- expression in Escherichia coli JM109 with a His-tag Escherichia coli; Escherichia coli [Bhattacharjee 2001]
- expression of ArsA and ArsD wild-type and mutants in a Saccharomyces cerevisiae two-hybrid system; Escherichia coli [Lin 2007b]
- expression of ArsA and ArsD wild-type and mutants in a Saccharomyces cerevisiae two-hybrid system for interaction analysis, overview; Escherichia coli [Lin 2006]
- expression of His6-tagged wild-type and mutant ArsA in Escherichia coli strain JM109. At high expression level wild-type ArsA is located in the cytosol, mutants D142A, D142E, and D142N are also found predominantly in the cytosol at similar levels as the wild type, but D447A and D447E proteins are found as insoluble aggregates, while only trace amounts of D447N can be observed in the soluble fraction; Escherichia coli [Bhattacharjee 2008]
- expression of recombinant enzyme with a His-tag; Escherichia coli [Walmsley 2001]
- expression of the enzyme as maltose-binding-protein fusion protein in Escherichia coli; Caenorhabditis elegans [Tseng 2007]
- gene arsA, expression of isolated ArsA ATPase in Escherichia coli strain BL21 (DE3); Escherichia coli [Liu 2012]
- gene arsA, phylogenetic analysis with detailed analysis of clustering in the superfamily, overview; Escherichia coli [Castillo 2010]
- gene arsA, phylogenetic analysis, expression of complete ArsA, partial ArsA2, or chimeric NifH-ArsA2 in Escherichia coli strain JM109, BG1754 (arsAB), BG1757 (arsA2B), and BG1791 (nifH-arsA2B); Escherichia coli [Lahiri 2008]
- gene arsB, DNA and amino acid sequence determination and analysis, phylogenetic analysis; Pseudomonas putida [Chang 2008]
- genes strop634 and strop1447, expression of enzyme mutants in Escherichia coli strain EPI300 with pCC1FOS-based fosmids; Salinispora tropica [Wu 2010]
- recombinant expression of His-tagged wild-type and mutant enzymes; Escherichia coli [Fu 2010a]
- the ars operon of the plasmid R773 contains a regulatory gene, arsR, and three structural genes, arsA, arsB, and arsC; Escherichia coli [Owolabi 1990]
- the arsenical resistance operon from IncN plasmid R46 contains the five genes ArsR, arsD, arsA, arsB and arsC. The chromosomal ars operon contains only arsB, arsC, and arsR; Escherichia coli [Bruhn 1996, Silver 1996]
- transfection of T-289 melanoma cells with either ASNA1 sense or ASNA1 antisense constructs, expression analysis; Homo sapiens [Hemmingsson 2009]

Purification:
- recombinant His-tagged wild-type and mutant enzymes by nickel affinity chromatography; Escherichia coli [Fu 2010a]
- recombinant His6-tagged wild-type and mutant ArsA from Escherichia coli strain JM109 to over 95% homogeneity by nickel affinity chromatography; Escherichia coli [Bhattacharjee 2008]
- recombinant maltose-binding-protein fusion protein from Escherichia coli by amylose affinity chromatography; Caenorhabditis elegans [Tseng 2007]

Names used:
- Acr2; Salinispora tropica [Wu 2010]
- ACR2-ArsC; Salinispora tropica [Wu 2010]
- ACR3; Mycobacterium tuberculosis, Frankia alni [Wu 2010]
- ACR3-ArsC; Mycobacterium tuberculosis, Frankia alni [Wu 2010]
- ACR3-ArsC fusion protein; Mycobacterium tuberculosis [Wu 2010]
- ARSA; Escherichia coli, uncultured bacterium [Lin 2007b, Lahiri 2008, Sri Lakshmi Sunita 2012]
- ARSA (catalytic subunit); Escherichia coli [Shilpa 2017]
- ArsA ATPase; Escherichia coli, Caenorhabditis elegans [Walmsley 2001, Bhattacharjee 2001, Jia 2001, Zhou 2001, Zhou 2002, Ruan 2006, Tseng 2007, Lin 2007b, Bhattacharjee 2008, Fu 2010a]
- ArsA ATPase (catalytic subunit of the ArsAB As(III) efflux pump); Escherichia coli [Pillai 2014]
- ArsAB; Escherichia coli, Pseudomonas putida [Lin 2007a, Chang 2008]
- ArsAB arsenite (As(III)) translocating ATPase; Escherichia coli [Liu 2012]
- ArsAB arsenite efflux pump; Rhizophagus irregularis [Maldonado-Mendoza 2018]
- ArsAB As(III) efflux pump; Escherichia coli [Shilpa 2017]
- ArsAB efflux pump; Escherichia coli [Shilpa 2017]
- ArsAB extrusion pump; Escherichia coli [Ruan 2008]
- ArsAB pump; Escherichia coli, Saccharomyces cerevisiae [Lin 2007b, Yang 2010, Ye 2010]
- arsenic detoxification pump; Escherichia coli [Lin 2006]
- Arsenite-translocating ATPase; uncultured bacterium [Sri Lakshmi Sunita 2012]
- arsenite/antimonite resistance pump; Escherichia coli [Ruan 2008]
- As(III)-translocating ATPase; Escherichia coli [Lin 2007a]
- ASNA-1; Caenorhabditis elegans [Tseng 2007]
- ASNA1; Homo sapiens [Hemmingsson 2009]
- GiArsA (ABC ATPase component of the ArsAB arsenite efflux pump); Rhizophagus irregularis [Maldonado-Mendoza 2018]
- RiArsB (arsenate/arsenite permease component of ArsAB arsenite efflux pump); Rhizophagus irregularis [Maldonado-Mendoza 2018]
- Rv2643; Mycobacterium tuberculosis [Wu 2010]

References:
[Zhou 1999a] Zhou, T.; Rosen, B.P.; Gatti, D.L. Crystallization and preliminary X-ray analysis of the catalytic subunit of the ATP-dependent arsenite pump encoded by the Escherichia coli plasmid R773 (1999), Acta Crystallogr. Sect. D, 55, 921-924.
[Zhou 1999b] Zhou, T.; Rosen, B.P. Asp45 is a Mg2+ ligand in the ArsA ATPase (1999), J. Biol. Chem., 274, 13854-13858.
[Bruhn 1996] Bruhn, D.F.; Li, J.; Silver, S.; Roberto, F.; Rosen, B.P. The arsenical resistance operon of IncN plasmid R46 (1996), FEMS Microbiol. Lett., 139, 149-153.
[Silver 1996] Silver, S. Bacterial resistance to toxic metal ions - a review (1996), Gene, 179, 9-19.
[Owolabi 1990] Owolabi, J.B.; Rosen, B.P. Differential mRNA stability controls relative gene expression within the plasmid-encoded arsenical resistance operon (1990), J. Bacteriol., 172, 2367-2371.
[Dey 1994] Dey, S.; Dou, D.; Rosen, B.P. ATP-dependent arsenite transport in everted membrane vesicles of Escherichia coli (1994), J. Biol. Chem., 269, 25442-25446.
[Kaur 1992] Kaur, P.; Rosen, B.P. Plasmid-encoded resistance to arsenite and antimon (1992), Plasmid, 27, 29-40.
[Walmsley 2001] Walmsley, A.R.; Zhou, T.; Borges-Walmsley, M.I.; Rosen, B.P. Antimonite regulation of the ATPase activity of ArsA, the catalytic subunit of the arsenical pump (2001), Biochem. J., 360, 589-597.
[Bhattacharjee 2001] Bhattacharjee, H.; Rosen, B.P. Structure-function analysis of the ArsA ATPase: contribution of histidine residues (2001), J. Bioenerg. Biomembr., 33, 459-468.
[Jia 2001] Jia, H.; Kaur, P. Role of the linker region of the anion-stimulated ATPase ArsA. Effect of deletion and point mutations in the linker region (2001), J. Biol. Chem., 276, 29582-29587.
[Zhou 2001] Zhou, T.; Radaev, S.; Rosen, B.P.; Gatti, D.L. Conformational changes in four regions of the Escherichia coli ArsA ATPase link ATP hydrolysis to ion translocation (2001), J. Biol. Chem., 276, 30414-30422.
[Zhou 2002] Zhou, T.; Shen, J.; Liu, Y.; Rosen, B.P. Unisite and multisite catalysis in the ArsA ATPase (2002), J. Biol. Chem., 277, 23815-23820.
[Ruan 2006] Ruan, X.; Bhattacharjee, H.; Rosen, B.P. Cys-113 and Cys-422 form a high affinity metalloid binding site in the ArsA ATPase (2006), J. Biol. Chem., 281, 9925-9934.
[Tseng 2007] Tseng, Y.Y.; Yu, C.W.; Liao, V.H. Caenorhabditis elegans expresses a functional ArsA (2007), FEBS J., 274, 2566-2572.
[Lin 2007a] Lin, Y.F.; Yang, J.; Rosen, B.P. ArsD: an As(III) metallochaperone for the ArsAB As(III)-translocating ATPase (2007), J. Bioenerg. Biomembr., 39, 453-458.
[Lin 2007b] Lin, Y.F.; Yang, J.; Rosen, B.P. ArsD residues Cys12, Cys13, and Cys18 form an As(III)-binding site required for arsenic metallochaperone activity (2007), J. Biol. Chem., 282, 16783-16791.
[Ruan 2008] Ruan, X.; Bhattacharjee, H.; Rosen, B.P.; Mol. Microbiol. 67, 392-402 (2008) Characterization of the metalloactivation domain of an arsenite/antimonite resistance pump
[Lin 2006] Lin, Y.F.; Walmsley, A.R.; Rosen, B.P. An arsenic metallochaperone for an arsenic detoxification pump (2006), Proc. Natl. Acad. Sci. USA, 103, 15617-15622.
[Lahiri 2008] Lahiri, S.; Pulakat, L.; Gavini, N. Functional participation of a nifH-arsA2 chimeric fusion gene in arsenic reduction by Escherichia coli (2008), Biochem. Biophys. Res. Commun., 368, 311-317.
[Bhattacharjee 2008] Bhattacharjee, H.; Choudhury, R.; Rosen, B.P. Role of conserved aspartates in the ArsA ATPase (2008), Biochemistry, 47, 7218-7227.
[Hemmingsson 2009] Hemmingsson, O.; Zhang, Y.; Still, M.; Naredi, P. ASNA1, an ATPase targeting tail-anchored proteins, regulates melanoma cell growth and sensitivity to cisplatin and arsenite (2009), Cancer Chemother. Pharmacol., 63, 491-499.
[Chang 2008] Chang, J.S.; Ren, X.; Kim, K.W.; J. Environ. Sci. (China) 20, 1348-1355 (2008) Biogeochemical cyclic activity of bacterial arsB in arsenic-contaminated mines
[Wu 2010] Wu, B.; Song, J.; Beitz, E. Novel channel enzyme fusion proteins confer arsenate resistance (2010), J. Biol. Chem., 285, 40081-40087.
[Fu 2010a] Fu, H.; Ajees, A.; Rosen, B.; Bhattacharjee, H. Role of signature lysines in the deviant walker a motifs of the ArsA ATPase (2010), Biochemistry, 49, 356-364.
[Yang 2010] Yang, J.; Rawat, S.; Stemmler, T.L.; Rosen, B.P. Arsenic binding and transfer by the ArsD As(III) metallochaperone (2010), Biochemistry, 49, 3658-3666.
[Ye 2010] Ye, J.; Ajees, A.A.; Yang, J.; Rosen, B.P. The 1.4 A crystal structure of the ArsD arsenic metallochaperone provides insights into its interaction with the ArsA ATPase (2010), Biochemistry, 49, 5206-5212.
[Liu 2012] Liu, C.; Balsamo, V.; Sun, D.; Naja, M.; Wang, X.; Rosen, B.; Li, C.Z. A 3D localized surface plasmon resonance biosensor for the study of trivalent arsenic binding to the ArsA ATPase (2012), Biosens. Bioelectron., 38, 19-26.
[Fu 2010b] Fu, H.L.; Rosen, B.P.; Bhattacharjee, H. Biochemical characterization of a novel ArsA ATPase complex from Alkaliphilus metalliredigens QYMF (2010), FEBS Lett., 584, 3089-3094.
[Castillo 2010] Castillo, R.; Saier, M.H. Functional promiscuity of homologues of the bacterial ArsA ATPases (2010), Int. J. Microbiol., 2010, 187373.
[Pillai 2014] Pillai, J.K.; Venkadesh, S.; Ajees, A.A.; Rosen, B.P.; Bhattacharjee, H. Mutations in the ArsA ATPase that restore interaction with the ArsD metallochaperone (2014), Biometals, 27, 1263-1275.
[Sri Lakshmi Sunita 2012] Sri Lakshmi Sunita, M.; Prashant, S.; Bramha Chari, P.; Nageswara Rao, S.; Balaravi, P.; Kavi Kishor, P. Molecular identification of arsenic-resistant estuarine bacteria and characterization of their ars genotype (2012), Ecotoxicology, 21, 202-212.
[Maldonado-Mendoza 2018] Maldonado-Mendoza, I.; Harrison, M. RiArsB and RiMT-11 Two novel genes induced by arsenate in arbuscular mycorrhiza (2018), Fungal Biol., 122, 121-130 .
[Shilpa 2017] Shilpa, T.; Rosen, B.; Ajees, A. Structural studies of the ArsD arsenic metallochaperone using molecular dynamics (2017), J. Comput. Methods Sci. Eng., 17, 227-233 .